MNXR187430: carboxypeptidase A2

Reaction: Peptides-holder + Aromatic-Amino-Acids = Carboxypeptidase-A2-Substrates + H2O
Not balanced or not checked.
EC numbers: 3.4.17.15 (carboxypeptidase A2)

The same reaction in each source database:
- ModelSEED rxn47420: H2O + Carboxypeptidase-A2-Substrates = Aromatic-Amino-Acids + Peptides-holder
